Organism: Pseudoalteromonas haloplanktis TAC125
Source: RegPrecise 3
Regulator type: Transcription factor
Size: 1 genes in 1 operons
Method: comparative genomics reconstruction; positions are relative to the first gene's start codon

Regulated operons:
Operon PF00892
  Site: ATCTGTATAGG-(14)-TTCTGTATATG at -91 (score 9.4)
  PF00892 (PSHAa0058): Permease of the drug/metabolite transporter (DMT) superfamily

Regulon: CPS_4612 regulon
Biological process: Metabolite transport
Regulator family: GntR/MocR
Regulator locus tag: PSHAa0059
Regulog: CPS_4612 - Alteromonadales
